Organism: Nitrosomonas eutropha (strain DSM 101675 / C91 / Nm57)

Sub-pathway: (R)-pantoate from 3-methyl-2-oxobutanoate
Step 1 of 2: 3-methyl-2-oxobutanoate hydroxymethyltransferase, gene panB (Neut_2293), UniProt Q0ADS2, EC 2.1.2.11
  (6R)-5,10-methylene-5,6,7,8-tetrahydrofolate + 3-methyl-2-oxobutanoate + H2O = 2-dehydropantoate + (6S)-5,6,7,8-tetrahydrofolate [RHEA:11824]
  Cofactors: Mg(2+)
  Location: Cytoplasm
  Evidence for the pathway: by sequence model

Sub-pathway: (R)-pantothenate from (R)-pantoate and beta-alanine
Step 1 of 1: Pantothenate synthetase, gene panC (Neut_2292), UniProt Q0ADS3, EC 6.3.2.1
  (R)-pantoate + beta-alanine + ATP = (R)-pantothenate + AMP + diphosphate + H(+) [RHEA:10912]
  Location: Cytoplasm
  Function: Catalyzes the condensation of pantoate with beta-alanine in an ATP-dependent reaction via a pantoyl-adenylate intermediate.
  Evidence for the pathway: by sequence model

Pathway: (R)-pantothenate biosynthesis (cofactor biosynthesis) in Nitrosomonas eutropha (strain DSM 101675 / C91 / Nm57).
